DTTP biosynthesis in Vaccinia virus (strain Tian Tan) (VACV)

Class: Pyrimidine metabolism

Member: Thymidylate kinase, gene TMK, UniProt Q77TG7, EC 2.7.4.9
  dTMP + ATP = dTDP + ADP [RHEA:13517]
